IscR regulon
Eubacterium rectale ATCC 33656, RegPrecise 3

Biological process: Iron-sulfur cluster biogenesis
Effector: Iron-sulfur cluster redox state
Regulator family: Rrf2
Regulator locus tag: EUBREC_0307
Regulog: IscR - Clostridia-3
Regulator type: Transcription factor
Regulation mode: repressor
Size: 4 genes in 1 operons
Method: comparative genomics reconstruction; positions are relative to the first gene's start codon

Regulated operons:
- iscR-iscS-iscU-trmU. Site: TGAATGTATAGTAAAGCAGTAGGAAATGA at -45 (score 5.3). Genes: iscR (EUBREC_0307): Iron-sulfur cluster assembly transcription factor IscR; iscS (EUBREC_0308): Cysteine desulfurase (EC 2.8.1.7); iscU (EUBREC_0309): Iron-sulfur cluster assembly scaffold protein IscU/NifU-like; trmU (EUBREC_0310): tRNA (5-methylaminomethyl-2-thiouridylate)-methyltransferase (EC 2.1.1.61).
